Organism: Homo sapiens

Receptors in cell-cell communication lists:
1. TNFRSF11 A/B: listed by Kirouac 2010

Ligand: tumor necrosis factor (ligand) superfamily, member 11 (TNFSF11 / RANKL)